Pathway figure: Proposed biosynthetic pathway for the production of lomaiviticin A
Paper: Discovery of the lomaiviticin biosynthetic gene cluster in Salinispora pacifica. Jeffrey E. Janso, et al. Tetrahedron. 2014 Jul 8;70(27-28):4156-4164. PMC4101813, Scheme 1
Possible Homo sapiens genes, matched automatically to the figure's text: NDUFAB1, ELL

Caption: Proposed biosynthetic pathway for the production of lomaiviticin A. (A) Biosynthetic hypothesis for synthesis of ‘ethyl’-kinobscurinone. (B) Biosynthetic hypothesis for tailoring of the core benzo[b]fluorene scaffold. The order of biosynthetic steps has not been confirmed. Abbreviations: PKS = polyketide synthase, CoA = coenzyme A, KS = ketosynthase, CLF = chain length factor, ACP = acyl carrier protein, AT = acyltransferase, KR = ketoreductase, TDP = thymidine diphosphate.
